# ATP1A4-ATP1B3 complex

Organism: Homo sapiens
Source: CORUM
Cell line: Sperm
Purification: coimmunoprecipitation
Reference: PMID 16861705

alpha4beta1 (ATP1A3-ATP1B1 complex) and alpha4beta3 (ATP1A3-ATP1B3 complex) isozymes exhibit half activation constants for Na+ that are significantly lower than that of the alpha1beta1 (ATP1A1-ATP1B1 complex) enzyme.

Subunits (2):
- ATP1A4 (ATPase Na+/K+ transporting subunit alpha 4): Sodium/potassium-transporting ATPase subunit alpha-4
- ATP1B3 (ATPase Na+/K+ transporting subunit beta 3): Sodium/potassium-transporting ATPase subunit beta-3

Functions: spermatogenesis; flagellated sperm motility; sodium ion transmembrane transport
